let-7
Signalling relations curated in SPIKE. Organism: Homo sapiens.

- Family with members: MIRLET7D, MIRLET7A3, MIRLET7A2, MIRLET7I, MIRLET7B, MIRLET7A1, MIRLET7C, MIRLET7G, MIRLET7F1, MIRLET7E, MIRLET7F2
- Upstream: KHSRP activates (+) let-7 [Trabucchi 2009, PMID 19458619] [Suzuki 2011, PMID 20876186]
- Downstream: let-7 inhibits (-) HMGA2 [Ohshima 2010, PMID 20949044] [Lee 2007, PMID 17437991]
- Downstream: let-7 inhibits (-) LIN28A by mrna stability [Dragoo 2010, PMID 20942512]
- Downstream: let-7 inhibits (-) IL6 by mrna stability [Iliopoulos 2009, PMID 19878981] [Ma 2011, PMID 21502305]
- Downstream: let-7 inhibits (-) Ras GTPases by mrna stability [Boyerinas 2010, PMID 19779035] [Ohshima 2010, PMID 20949044]